Lignoceroyl-CoA (cpd15297) in ModelSEED biochemistry

formula C45H78N7O17P3S, charge -4, mass 1114.0; SMILES CCCCCCCCCCCCCCCCCCCCCCCC(=O)SCCNC(=O)CCNC(=O)[C@H](O)C(C)(C)COP(=O)([O-])OP(=O)([O-])OC[C@H]1O[C@@H](n2cnc3c(N)ncnc32)[C@H](O)[C@@H]1OP(=O)([O-])[O-]; InChIKey MOYMQYZWIUKGGY-JBKAVQFISA-J

Synonyms: 3'-phosphonatoadenosine 5'-{3-[(3R)-3-hydroxy-2,2-dimethyl-4-oxo-4-{[3-({2-[(tetracosanoyl)sulfanyl]ethyl}amino)-3-oxopropyl]amino}butyl] diphosphate}; C24:0-CoA(4-); C24:0-coenzyme A(4-); Tetracosanoyl-CoA; lignoceroyl-CoA(4-); tetracosanoyl-CoA; tetracosanoyl-CoA (4-); tetracosanoyl-coenzyme A(4-)

KEGG C16529; MetaCyc CPD-10280; ChEBI 65052; BiGG lgnccoa

Formed in:
- ATP + CoA + tetracosanoate <=> PPi + AMP + Lignoceroyl-CoA (rxn09446)
- CoA + 3-Oxohexacosyl-CoA <=> Acetyl-CoA + H+ + Lignoceroyl-CoA (rxn09480)
- Lignoceroyl-CoA [inside] <=> Lignoceroyl-CoA [outside] (rxn13409)
- H2O [inside] + ATP [inside] + Lignoceroyl-CoA [inside] => ADP [inside] + Phosphate [inside] + H+ [inside] + Lignoceroyl-CoA [outside] (rxn18901, EC 3.6.3.47)
- NADPH + H+ + (2E)-lignocerenoyl-CoA => NADP + Lignoceroyl-CoA (rxn19045, EC 1.3.1.-)
- NADH + H+ + (2E)-lignocerenoyl-CoA => NAD + Lignoceroyl-CoA (rxn52211)
- ATP [inside] + CoA [inside] + H+ [outside] + tetracosanoate [outside] <=> PPi [inside] + AMP [inside] + H+ [inside] + Lignoceroyl-CoA [inside] (rxn53211)
Consumed in:
- 3 H2O + 3 NAD + 3 O2 + 3 CoA + Lignoceroyl-CoA => 3 NADH + 3 Acetyl-CoA + 3 H2O2 + 3 H+ + strcoa (rxn09463)
- Phytosphingosine + Lignoceroyl-CoA <=> CoA + H+ + Ceramide-2 Phytosphingosine:n-C24:0) (rxn09603)
- Sphinganine + Lignoceroyl-CoA <=> CoA + H+ + Ceramide-1 Sphinganine:n-C24:0) (rxn09607)
- H2O + Lignoceroyl-CoA => CoA + H+ + tetracosanoate (rxn11720, EC 3.1.2.-)
- H+ + Malonyl-CoA + Lignoceroyl-CoA <=> CoA + CO2 + 3-oxo-cerotoyl-CoA (rxn23557, EC 2.3.1.-)
- O2 + Lignoceroyl-CoA => H2O2 + (2E)-lignocerenoyl-CoA (rxn35687, EC 1.3.3.6)
- Sphinganine + Lignoceroyl-CoA <=> CoA + H+ + Cer(d18:0/24:0) (rxn50212)
- Phytosphingosine + Lignoceroyl-CoA <=> CoA + H+ + N-tetracosanoyl-4-hydroxysphinganine (rxn50213)
- Lignoceroyl-CoA + heptadecasphing-4-enine <=> CoA + H+ + N-tetracosanoyl-heptadecasphing-4-enine (rxn50541)
- Sphingoid + Lignoceroyl-CoA <=> CoA + H+ + N-tetracosanoyl-sphing-4-enine (rxn50610)
- ATP + H2CO3 + Lignoceroyl-CoA <=> ADP + Phosphate + H+ + 2-carboxytetracosanoyl-CoA (rxn51769)
- H+ + Lignoceroyl-CoA + oxidized [electron-transfer flavoprotein] <=> Reduced electron-transferring flavoprotein + (2E)-lignocerenoyl-CoA (rxn52426)
- Taurine + Lignoceroyl-CoA <=> CoA + H+ + N-tetracosanoyl-taurine (rxn52893)
- Lignoceroyl-CoA + sphinga-(4E,8Z)-dienine <=> CoA + H+ + N-tetracosanoylsphinga-(4E,8Z)-dienine (rxn55909)
- Lignoceroyl-CoA + Sphingoids <=> CoA + H+ + an N-tetracosanoyl-sphingoid base (rxn55910)
- Lignoceroyl-CoA + 4,8-sphingadienine <=> CoA + H+ + N-tetracosanoylsphinga-(4E,8E)-dienine (rxn55911)
- Lignoceroyl-CoA + 4-hydroxy-cis-8-sphingenine <=> CoA + H+ + N-tetracosanoyl-(4R)-hydroxysphing-(8Z)-enine (rxn55912)
- Lignoceroyl-CoA + 4-hydroxy-trans-8-sphingenine <=> CoA + H+ + N-tetracosanoyl-(4R)-hydroxysphing-(8E)-enine (rxn55913)
- 3-Dehydrosphinganine + Lignoceroyl-CoA <=> CoA + H+ + N-tetracosanoyl-3-oxosphinganine (rxn56913)